# TUP1 regulon

Organism: Candida albicans SC5314
Source: YEASTRACT+
Targets: 1327 genes: 0 with DNA binding evidence, 1327 with expression evidence, 0 with both
Sign: positive means that the factor raises the gene's expression

Microarray analysis - WT vs TF Deletion (indirect evidence; PMID 11532938). Strain CAI4. Condition: Grown in YPD at 30°C to an OD600 of 0.8 (mid-exponential phase). Transcription factor gene deletion. Genes negatively regulated (24):
ALS3, C4_04860W_A, C6_01950C_A, CAN1, CAN2, CBP1, CEK1, CFL2, CRH11, DCK1, DDR48, ECE1, FTR1, GRE2, HGT20, HWP1, IHD1, PLC2, QDR1, RFX2, RHR2, SAP5, TPO3, XOG1

Microarray analysis - WT vs TF Deletion (indirect evidence; PMID 15814840). Strain CAF2-1. Condition: Grown under standard noninducing conditions: yeast extract-peptone-dextrose (YEPD) medium at 30°C. A saturated overnight culture was diluted to OD600 = 0.2 in 1 L of YEPD medium and allowed to grow at 30°C until OD600 ∼ 1.0. Transcription factor gene deletion. Genes negatively regulated (534):
AAP1, AAT1, ACF2, AGO1, AHA1, ALG5, ALS1, ALS3, ALS5, ALT1, APN2, ARC18, ARC35, ARF3, ARG1, ARG3, ARG5,6, ARG8, ARO3, ASH1, ASR3, AYR1, BCR1, BEM2, BET2,
BLM3, BMT3, BRG1, BUL1, C1_00020C_A, C1_00200C_A, C1_00270W_A, C1_00700W_A, C1_00860W_A, C1_00920W_A, C1_01400C_A, C1_01490W_A, C1_01580W_A, C1_01940C_A, C1_02040C_A, C1_02210W_A, C1_02220C_A, C1_03280W_A, C1_03600W_A, C1_03720C_A, C1_03790C_A, IFD1, C1_04460C_A, C1_04490W_A, C1_04600C_A,
C1_04620W_A, C1_04640W_A, C1_05520W_A, C1_05900W_A, C1_05950C_A, C1_06190C_A, C1_06250W_A, C1_06270W_A, C1_07050C_A, C1_07980C_A, C1_08340C_A, MNN47, C1_09430W_A, RFA3, C1_10170W_A, C1_10320W_A, C1_10350C_A, C1_10580C_A, C1_10730W_A, C1_10880W_A, C1_10970W_A, C1_11110C_A, C1_11730W_A, C1_12070C_A, C1_12530C_A,
C1_12610W_A, ZMS1, ATG12, C1_14060W_A, C1_14450C_A, C2_01910W_A, C2_01960C_A, C2_02000W_A, C2_02390W_A, C2_02580W_A, C2_03020C_A, C2_03290W_A, C2_03340W_A, MNN42, MNN41, C2_04480W_A, C2_04490W_A, C2_04740C_A, C2_05050C_A, C2_05570C_A, C2_05770W_A, C2_05800C_A, C2_05860C_A, C2_06440C_A, C2_07530C_A,
C2_07720C_A, C2_08650W_A, IRF1, RPN12, C2_09250W_A, C2_09420W_A, RHA1, C2_09760W_A, C2_09820W_A, C2_09870W_A, C3_00360W_A, C3_01130C_A, C3_01280W_A, C3_01420C_A, PAL1, C3_01900C_A, C3_02190C_A, C3_02570W_A, C3_02870C_A, C3_04630W_A, C3_04650W_A, C3_04730C_A, C3_04790W_A, NUS1, C3_05120C_A,
C3_05320W_A, C3_05450C_A, C3_06400C_A, C3_06410C_A, C3_07050W_A, C3_07330W_A, C3_07770C_A, C4_00250W_A, C4_00770C_A, C4_00840W_A, C4_01290W_A, C4_01860C_A, C4_02860W_A, C4_03080W_A, C4_03490C_A, C4_03760W_A, C4_04440W_A, C4_04860W_A, C4_05080C_A, C4_05340W_A, C4_05810W_A, C4_05900C_A, MNN46, C5_00840W_A, C5_01350W_A,
C5_01560C_A, SRG1, C5_02520W_A, C5_02830W_A, C5_02920W_A, C5_03930C_A, C5_04380C_A, C5_04410C_A, C5_04470C_A, C5_04940W_A, C6_00270W_A, C6_00400C_A, C6_00700C_A, C6_00810C_A, GPX31, C6_00930C_A, C6_01450C_A, C6_02090C_A, CMI1, C6_02160W_A, C6_02200C_A, C6_02210W_A, C6_02330W_A, C6_02420W_A, C6_03260W_A,
C6_03950C_A, C6_04420W_A, C7_00120W_A, C7_00240W_A, C7_01390W_A, C7_01500W_A, C7_01740C_A, C7_01940C_A, C7_02080W_A, C7_03140W_A, C7_03280C_A, C7_03350C_A, C7_03370C_A, C7_03480W_A, C7_03500W_A, CAK1, CAR1, CAR2, CAT1, CBP1, CCN1, CCT2, CDC10, CDC11, CDC12,
CDC28, CDR3, CEF1, CEK1, CFL1, CFL11, CFL2, CFL4, CFL5, CGR1, CHC1, CHK1, CHS4, CIP1, CLB4, CLC1, CMD1, CNB1, COI1, CPA1, CPA2, CRL1, CRZ1, CR_00290W_A, CR_00310C_A,
CR_00670C_A, CR_02610C_A, CR_02620C_A, CR_02930W_A, MRP21, CR_03180W_A, CR_03460W_A, CR_03600C_A, SEC63, CR_04350C_A, CR_04820W_A, CR_04870C_A, CR_05310W_A, CR_05910W_A, CR_06030C_A, CR_06510W_A, CR_07220C_A, CR_07470W_A, CR_08350W_A, SLP3, CR_09060W_A, CR_09100C_A, CR_09530C_A, CR_10280W_A, CR_10440W_A,
CR_10530W_A, CSA1, CSP37, CSR1, CTA26, CYB2, CZF1, DAG7, DAL52, DAO1, DBF4, DBP5, DCC1, DCG1, DCK1, DDR48, DFI1, DFR1, DJP1, DLD2, DPM1, DQD1, EAF3, ECE1, ECM18,
ECM331, ECM38, EGD2, EMP24, EMP46, ERV25, ESS1, EXG2, EXM2, EXO70, FAV2, FCR3, FET31, FET99, FGR22, FGR6-1, FGR6-10, FRE10, FRE3, FRP1, FTH1, FTR1, FTR2, GAC2, GAL1,
GAL10, GAL102, GAL7, GCA1, GCA2, GFA1, GIN1, GIR2, GLG2, GLN3, GLO1, GPH1, GRE3, GRF10, GRP2, GST2, GTT13, GYP2, HAC1, HEM4, HGC1, HGT1, HGT10, HGT12, HGT19,
HGT2, HSP90, HST2, HWP1, HWP2, HXT5, HYR1, ICL1, IDP2, IFA14, IFA21, IFD3, IFD6, IHD1, IHD2, INO1, INP51, IPK1, IPK2, IRA2, IRO1, ISA1, JAB1, JEN2, KAR9,
KCS1, KEX2, KIP4, LIP1, LYS21, LYS22, LYS9, MAL2, MAL31, MBF1, MCA1, MCI4, MCM2, MDH1, MET28, MET4, MIH1, MKK2, MLS1, MNN12, MNN2, MNN24, MNN45, MNN9, MNS1,
MRF1, MRP2, MRP20, MRP8, MRV2, MSB1, MSB2, MSH2, MSH6, MSO1, MYO1, NAP1, OBPA, OCH1, OGG1, OPT6, OPY2, OXR1, PBR1, PCK1, PCL1, PCL2, PDE1, PDI1, PDR17,
PEP8, PEX22, PFY1, PGA10, PGA13, PGA17, PGA18, PGA26, PGA34, PGA55, PGA58, PGA59, PGA6, PGA7, PHB2, PHR1, PKH2, PLB1, PLB2, PLB4.5, PLB5, PLC2, PMC1, PMI1, PMM1,
PMS1, POL32, POL93, POP4, PPH3, PRE8, PRN3, PRN4, PRO3, PST2, PTH2, PTP3, PUT1, PUT2, RAD2, RAD50, RAS1, RAX1, RAX2, RBR1, RBR2, RBT1, RBT4, RBT5, RBT7,
RFC3, RCT1, RDH54, RDI1, RFC5, RHB1, RKI1, RNY11, ROM2, RPL7, RRS1, SAP7, SDC1, SDH2, SEC1, SEC13, SEC18, SEC72, SEC8, SEF1, SEP7, SFC1, SFL1, SFL2, SGA1,
SGT1, SHE3, SHE9, SIT1, SMC6, SNF7, SNG3, SNG4, SNL1, SNM1, SNO1, SOD2, SOD4, SOL1, SOL3, SOU1, SPC3, SPP1, SPT3, SSP96, STP4, TCC1, TLO1, TLO16, TRR1,
TRS33, TYR1, UAP1, UFE1, UGA11, UME6, URA6, VAM3, VMA10, VPS15, VPS20, WOR1, WSC2, XOG1, YBP1, YHB1, YOX1, YPD1, YPT1, YPT52, YPT72, YRB1, YSA1, YVC1, ZCF13,
ZCF16, ZCF20, ZCF3, ZCF35, ZCF8, ZDS1, ZFU2, ZWF1, C4_06320C_A

Microarray analysis - WT vs TF Deletion (indirect evidence; PMID 15814840). Strain CAF2-1. Condition: Grown under standard noninducing conditions: yeast extract-peptone-dextrose (YEPD) medium at 30°C. A saturated overnight culture was diluted to OD600 = 0.2 in 1 L of YEPD medium and allowed to grow at 30°C until OD600 ∼ 1.0. Transcription factor gene deletion. Genes positively regulated (784):
ABZ1, ACE2, ACS1, ACS2, ACT1, ADE13, ADE17, ADE2, ADE6, ADO1, AFG3, VIP1, AGE2, AGP2, AIP2, AKR1, ALG2, ALG7, ALG8, ALG9, ALO1, ALP1, ALR1, ALS2, ALS6,
ALS9, ANP1, APC1, APE2, APE3, APS3, ARA1, ARO10, ARO4, ASC1, ASN1, ATG15, ATM1, ATP16, AUR1, AVT1, AVT4, AVT7, AXL1, BAT21, BCK1, BEM1, BGL2, BGL22, BNA4,
BOI2, BUD6, C1_00460W_A, C1_01040W_A, TSC13, C1_01130W_A, C1_01590C_A, C1_01630W_A, C1_02240W_A, C1_02430C_A, RSC2, C1_02780W_A, C1_02850W_A, C1_02940C_A, C1_02970W_A, ARP7, C1_03370W_A, C1_03430W_A, C1_03440C_A, C1_03540C_A, C1_04110W_A, C1_04200C_A, C1_04790W_A, C1_05010C_A, C1_05100W_A,
C1_05120W_A, C1_05200C_A, C1_05660C_A, C1_06510C_A, NAA20, C1_06970C_A, C1_06980C_A, C1_07210C_A, C1_07690C_A, C1_07820W_A, C1_08110W_A, OSH2, C1_08630W_A, PPR13, EFR3, C1_10080W_A, C1_10200C_A, C1_10360C_A, C1_10420C_A, GPC1, C1_10690W_A, C1_10910C_A, C1_11300C_A, C1_11600W_A, CWP419,
C1_12580W_A, C1_12860C_A, C1_13130C_A, C1_13190W_A, CGA1, C1_13820C_A, C1_14080W_A, C1_14330W_A, AEP3, C1_14500C_A, C1_14560C_A, CIS301, C2_00320W_A, C2_00540W_A, C2_00650W_A, C2_00740C_A, RSC4, C2_01240C_A, C2_01680C_A, C2_01860C_A, C2_02420C_A, C2_02490C_A, BNA31, C2_03410W_A, C2_03420C_A,
RIM111, CIS303, C2_04700C_A, C2_04780W_A, C2_04850C_A, C2_04870C_A, C2_05220C_A, C2_06280C_A, C2_06800C_A, C2_07250C_A, C2_07270W_A, C2_07370W_A, C2_07760W_A, C2_08030W_A, YCK22, C2_08620W_A, C2_08700C_A, C2_09100C_A, C2_09960W_A, MIG2, C2_10600W_A, C2_10720C_A, ORC2, C2_10870W_A, C3_00170C_A,
C3_00420W_A, C3_00680C_A, C3_00790W_A, C3_00940W_A, C3_01100W_A, C3_01950C_A, C3_02180C_A, C3_02390W_A, C3_02620C_A, C3_02690C_A, C3_02770C_A, C3_02910W_A, C3_02980C_A, C3_03080W_A, C3_03110W_A, C3_03230C_A, C3_03370C_A, C3_03680W_A, C3_04360W_A, SNU13, C3_05410W_A, C3_05460W_A, C3_05550C_A, C3_06440W_A, C3_06710W_A,
C3_07130W_A, C3_07280C_A, C3_07350W_A, C3_07920W_A, C4_00260W_A, C4_00420C_A, C4_00590C_A, C4_00680W_A, C4_00690C_A, C4_00860C_A, C4_01720C_A, C4_02460W_A, C4_02570C_A, C4_02680C_A, C4_03050C_A, DNF3, C4_03130W_A, C4_03150W_A, C4_03460C_A, C4_03680C_A, C4_03720C_A, C4_04160W_A, C4_04230W_A, C4_04360W_A, C4_04800W_A,
C4_04820C_A, C4_04870C_A, C4_05590W_A, C4_05630W_A, C4_06090C_A, C4_06370C_A, C4_06420W_A, C4_06680C_A, C4_07060W_A, C5_00130C_A, C5_00140C_A, C5_00150C_A, C5_00400C_A, DNF2, C5_00580W_A, C5_00790C_A, C5_01220W_A, C5_01300C_A, C5_01880C_A, C5_02020C_A, C5_02320C_A, C5_02500C_A, C5_02510C_A, C5_02640W_A, C5_02680W_A,
C5_02730C_A, C5_02800C_A, SPT8, C5_03460C_A, C5_03470C_A, C5_03480C_A, C5_03830C_A, C5_03960W_A, C5_04290C_A, SPT4, C5_04920C_A, C5_05000C_A, C5_05040W_A, C5_05360C_A, C6_00080C_A, C6_00090W_A, C6_00290W_A, C6_00540W_A, C6_00560W_A, C6_00980C_A, C6_01050W_A, C6_01130W_A, C6_01360W_A, C6_01420C_A, C6_01490C_A,
C6_01560W_A, C6_01750C_A, C6_01780C_A, C6_01870C_A, C6_02180W_A, C6_02230W_A, C6_02310W_A, C6_02650C_A, C6_02880W_A, C6_02940C_A, C6_03310W_A, C6_03360C_A, C6_03390W_A, C6_03420W_A, C6_03460W_A, C6_03470W_A, C6_03540W_A, C6_03620C_A, C6_03730C_A, C6_03800C_A, C6_04110W_A, C6_04300W_A, C6_04320C_A, C6_04550C_A, C6_04560W_A,
C7_00030W_A, C7_00040C_A, C7_00060C_A, C7_00230W_A, C7_00270W_A, C7_00380W_A, C7_00830C_A, C7_00880C_A, C7_01000C_A, C7_01510W_A, C7_01600W_A, C7_02110W_A, C7_02370W_A, C7_02530C_A, EPT1, DOA10, C7_03040W_A, C7_03050W_A, C7_03200C_A, C7_03620C_A, C7_03660C_A, C7_03730C_A, C7_03820C_A, C7_03980W_A, C7_04160W_A,
C7_04240C_A, C7_04280C_A, CAM1-1, CCH1, CCT8, CDC19, CDC34, CDC39, CDC42, CDC53, CDC73, CDH1, CDS1, CHA1, CHR1, CHS1, CHS7, CHT1, CHT3, CKS1, CLB2, CLG1, CNH1, CNT, COQ6,
COX11, COX15, CPR3, CPR6, CRH12, CR_00010C_A, CR_00060C_A, CR_00230W_A, CR_00470W_A, CR_00600C_A, CR_00820C_A, CR_01250C_A, CR_01260W_A, CR_01280C_A, CR_01530C_A, CR_01670W_A, CR_02460W_A, ATG13, CR_03110W_A, CR_03130W_A, VHT1, CR_03430W_A, CR_03870W_A, TAF12L, CR_04280C_A,
CR_04450C_A, CR_04730W_A, CR_04760C_A, CR_04830C_A, CR_04940W_A, CR_05210W_A, CR_05700C_A, CR_06840W_A, CR_07080W_A, CR_07190W_A, CR_07310W_A, CR_07700W_A, CR_07830C_A, CR_07910C_A, CR_08000C_A, CR_08200C_A, CR_08290W_A, CR_08430W_A, CR_08590W_A, CR_08640C_A, CR_08900C_A, CR_09090C_A, CR_09490W_A, CR_09500C_A, CR_09670C_A,
CR_09830W_A, VPS3, CR_10610C_A, BPL1, CR_10800C_A, SMD1, CSH3, CTA3, CTA6, CTA9, CWH43, CWH8, CWT1, CYB5, CYM1, CYP1, DAM1, DBP8, DFG10, DHH1, DLD1, DOT4, DOT6, DPP2, DSE1,
DUG3, DUR1,2, DUR3, EBP1, ECM14, ECM25, ECM3, ECM39, EFG1, EFH1, ELC1, ELF1, ENA2, ENG1, ENO1, EPL1, ERD1, ERG11, ERG12, ERG13, ERG24, ERG251, ERG28, ERG3, ERG4,
ERG5, EST1, FAA21, FAD2, FAS1, FAS2, FCR1, FCY2, FCY21, FEN1, FGR23, FGR24, FGR28, FGR29, FGR39, FGR41, FGR44, FKH2, FLC2, FLO8, FMA1, FRP3, FRP5, FUN12, FZO1,
GAP1, GAP5, GAP6, GCD11, GCD2, GCN1, GCR3, GCS1, GCV2, GDH3, GIS2, GIT1, GIT2, GIT3, GIT4, GLE2, GLN1, GLT1, GLY1, GNA1, GND1, GNP1, GPD1, GPI13, GPI2,
GSC1, GSL1, GSP1, GUS1, GWT1, HAK1, HAP2, HAT2, HBR2, HEM1, HEM3, HFL2, HGT3, HGT7, HGT8, HIP1, HIR1, HMG1, HMO1, HOF1, HOS2, HOS3, HPT1, HRR25, HSP60,
HSP78, HTA3, HXK1, HYR4, IFF3, IFF8, IFF9, IFR1, ILV1, ILV2, ILV3, ILV6, IPP1, ISY1, ITR1, KAP120, KAR4, KEL1, KOG1, KRE9, LAB5, LAG1, LAT1, LCB2, LEU3,
LIP2, LIP3, LIP6, LYP1, LYS12, MAC1, MCM1, MDN1, MDS3, MED15, MED21, MED3, MEP1, MET16, MET2, MET6, MEX67, MHP1, MIA40, MIG1, MIS11, MKC1, MLH3, MNL1, MNN14,
MNN22, MNN23, MNT1, MNT4, MOH1, MSF1, MSS11, MSS51, MST1, MUB1, MUC1, MUP1, MYO5, NAB3, NAG4, NAG6, NAN1, NAT2, NCE102, NCP1, NDT80, NHX1, NOP5, NOT3, NOT4,
NOT5, NPL6, NPR1, NRG1, NRM1, NRP1, NUP159, NUP188, OFD1, OLE1, OPI3, OPT8, ORF298, OYE2, PAN3, PAP1, PBP2, PDA1, PDB1, PDC2, PDE2, PDR6, PEX12, PEX13, PFK26,
PGA38, PGA4, PGI1, PGK1, PHA2, PHO4, PHO86, PHO87, PHO88, PHO89, PIR1, PKC1, PKH3, PMA1, PMR1, PMT4, PMT6, POP2, POR1, PPG1, PPH21, PRP45, PRP8, PRS, PRS5,
PRX1, PTC1, PTC2, PTC7, PTR22, PTR3, PYC2, QDR1, QDR2, QDR3, RAD18, RAD32, RBE1, RBF1, RBK1, RBR3, RCA1, RCH1, RCK2, RCY1, RGD3, RIM101, RIM9, RIX7, RLM1,
RPA135, RPB7, RPL10A, RPL16A, RPL21A, RPL4B, RPL82, RPL8B, RPM2, RPN1, RPN2, RPO21, RPP0, RPP1B, RPP2B, RPS15, RPS20, RPS25B, RPS26A, RSP5, RTG3, RTS1, RVB2, SAH1, SAL6,
SAM2, SAM4, SAP9, SAP98, SBA1, SCS7, SCT1, SCW11, SDH1, SDH12, SDH4, SEC12, SEC6, SEH1, SEN15, SER1, SFI1, SFP1, SFT2, SGE1, SHM1, SHM2, SHY1, SIM1, SIR2,
SIT4, SKI8, SLA1, SLC1, SLR1, SLY41, SMF3, SMI1, SMI1B, SMP2, SNF5, SNQ2, SNU114, SOK1, SPL1, SPT5, SRB9, SRO77, SSB1, SSH1, SSN3, SSN6, SSU1, SSY1, SSZ1,
STE2, STE24, STE50, STP1, STP2, STT3, STV1, SUR7, SWI1, TBF1, TDH3, TEF1, THS1, TIF, TIF5, TIM54, TMA19, TOA2, TOK1, TOM20, TOM22, TOM70, TOP2, TOS4, TPO3,
TPS2, TRA1, TRP1, TRP5, TRS20, TRY5, TRY6, TYS1, UBA2, UBC8, UGA3, UME7, UPC2, URA2, URE2, USO1, UTR2, VID21, VPS23, VRG4, WAL1, WBP1, WHI3, YAE1, YBN5,
YMC2, YME1, YWP1, ZCF2, ZCF32, ZNC1, ZRT101, ZRT2, ZUO1

Systematic name: C1_00060W_A
Product: chromatin-silencing transcriptional regulator
